Text mining of the figure suggests these Homo sapiens genes: MAN2C1, GMDS, MAN2B1

Caption: The metabolic pathway for GDP--fucose and 2′-fucosyllactose (2-FL) biosynthesis in recombinantE. coli. The names of enzymes are abbreviated as follows; ManA, mannose 6-phosphate isomerase; ManB, phosphomannomutase; ManC, mannose 1-phosphate guanylyltransferase; Gmd, GDP- d-mannose-4,6-dehydratase; WcaG, GDP-4-keto-6-deoxymannose 3,5-epimerase 4-reductase; FucT2, α-1,2-fucosyltransferase. Pi, GDP and GTP denote phosphate, guanosine 5′-diphosphate and guanosine 5′-triphosphate.
Paper: Whole cell biosynthesis of a functional oligosaccharide, 2′-fucosyllactose, using engineered Escherichia coli. Won-Heong Lee, et al. Microb Cell Fact. 2012;11:48-48. PMC3442965, F1
Pathway figure: The metabolic pathway for GDP--fucose and 2′-fucosyllactose (2-FL) biosynthesis in recombinantE
